Slc10a6, solute carrier family 10 (sodium/bile acid cotransporter family), member 6 (Mus musculus)
============================================================

Lipid-related gene in the LIPID MAPS Proteome Database (LMP002216). Gene ID 75750. UniProt Q9CXB2.

Synonyms: 8430417G17Rik; C78479; Soat
Alternate names: solute carrier family 10 member 6; sodium-dependent organic anion transporter
Map Location: 5 E5 5
Function: Transports sulfoconjugated steroid hormones, as well as taurolithocholic acid-3-sulfate and sulfoconjugated pyrenes in a sodium-dependent manner. {ECO:0000250}.
Ptm: Glycosylated. {ECO:0000250}.
Similarity: Belongs to the bile acid:sodium symporter (BASS) (TC 2.A.28) family. {ECO:0000305}.
Subcellular Location: Membrane {ECO:0000305}; Multi-pass membrane protein {ECO:0000305}.
Reactome pathways: SLC-mediated transmembrane transport; Transmembrane transport of small molecules; Transport of glucose and other sugars, bile salts and organic acids, metal ions and amine compounds
GO function: bile acid:sodium symporter activity (IEA); sodium-dependent organic anion transmembrane transporter activity (IEA)
GO process: sodium-dependent organic anion transport (IEA)
GO component: integral component of membrane (IEA)
Domains: Bile acid:sodium symporter/arsenical resistance protein Acr3